Microcystins
Gallus gallus, Comparative Toxicogenomics Database, MeSH D052998

Effects on cell and tissue processes:
- Deoxycholic Acid inhibits the reaction [Microcystins results in increased cell death], in Enterocytes (PMID 1509499)
- Microcystins results in increased cell death, in Enterocytes (PMID 1509499)
- Rifampin inhibits the reaction [Microcystins results in increased cell death], in Enterocytes (PMID 1509499)
- Sulfobromophthalein inhibits the reaction [Microcystins results in increased cell death], in Enterocytes (PMID 1509499)
